(R)-Hydroxyhexanoyl-CoA (cpd16757) in ModelSEED biochemistry

formula C27H42N7O18P3S, charge -4, mass 877.0

BiGG R_3hhcoa

Formed in:
- CoA + H+ + D-3-Hydroxyhexanoyl-[acp] <=> ACP + (R)-Hydroxyhexanoyl-CoA (rxn12757)
- CoA + C6:0-Medium-chain length Polyhydroxyalkanoate <=> Medium-chain length Polyhydroxyalkanoate growing. + (R)-Hydroxyhexanoyl-CoA (rxn12764)
- NADPH + H+ + 3-Oxohexanoyl-CoA <=> NADP + (R)-Hydroxyhexanoyl-CoA (rxn12770, EC 1.1.1.36)